Reaction: NADH (MNXM10) + H(+) (MNXM1) + Phellandral (MNXM74856) = (2E)-geraniol (MNXM740315) + NAD(+) (MNXM8)
Mass and charge balanced.

The same reaction in each source database:
- ModelSEED: NAD + Geraniol = NADH + H+ + 4-isopropylcyclohexenecarbaldehyde

Names: alcohol dehydrogenase [NAD(P)+]; ALCOHOL-DEHYDROGENASE-NADP+-RXN.c.metaexp.CPD-12467_GERANIOL_NAD_NADH; alcohol dehydrogenase [NAD(P)]; alcohol:NAD(P)+ oxidoreductase; aldehyde reductase (NADPH/NADH); retinal reductase; alcohol dehydrogenase [NAD(P)(+)]
EC numbers: 1.1.1.71 (alcohol dehydrogenase [NAD(P)(+)])
Source identifiers: ModelSEED rxn35915
MetaNetX MNXR181251
